# Calcium channel subunit alpha-2/delta
Organism: Homo sapiens
Source: UniProt family, family

Members (5):
- CACHD1, CACNA2D1, CACNA2D2, CACNA2D3, CACNA2D4